# Semen
Organism: Homo sapiens
Source: UniProt tissue, tissue

Members (7):
1. ACTRT1, DNASE1, IGF2BP1, IGF2BP2, IGF2BP3, IRGC, LGALS3BP